Dihydromacarpine (cpd03154) in ModelSEED biochemistry

formula C22H19NO6, charge 0, mass 393.0; SMILES COc1cc2c(c3c1-c1cc(OC)c4cc5c(cc4c1N(C)C3)OCO5)OCO2; InChIKey RTVFIUBAXAZKSU-UHFFFAOYSA-N

Synonyms: 13,14-Dihydro-5,7-dimethoxy-13-methyl-[1,3]benzodioxolo[5,6-c]-1,3- dioxolo[4,5-i]phenanthridine; 13,14-Dihydro-5,7-dimethoxy-13-methyl-[1,3]benzodioxolo[5,6-c]-1,3-dioxolo[4,5-i]phenanthridine; 13,14-dihydro-5,7-dimethoxy-13-methyl-[1,3]benzodioxolo[5,6-c]-1,3-dioxolo[4,5-i]phenanthridine; 5,7-dimethoxy-13-methyl-13,14-dihydro-2H,10H-[1,3]dioxolo[4,5-i][1,3]dioxolo[4',5':4,5]benzo[1,2-c]phenanthridine

KEGG C05316; MetaCyc DIHYDROMACARPINE; ChEBI 18029

Formed in:
- S-Adenosyl-L-methionine + 12-Hydroxychelirubine <=> S-Adenosyl-homocysteine + H+ + Dihydromacarpine (rxn03219, EC 2.1.1.120)
Consumed in:
- O2 + H+ + Dihydromacarpine => H2O2 + Macarpine (rxn03261, EC 1.5.3.12)